A compound

Properties:
  Formula: C14H19N3O6S
  Exact mass: 357.0995
  Mol weight: 357.38

Reactions:
  Deacetylcephalosporin C + Succinate + CO2 <=> this compound + 2-Oxoglutarate + Oxygen (R05229, EC 1.14.11.26)
  Penicillin N + 2-Oxoglutarate + Oxygen <=> this compound + Succinate + CO2 + H2O (R05301, EC 1.14.20.1)

Pathways:
  Penicillin and cephalosporin biosynthesis (map00311)
  Metabolic pathways (map01100)
  Biosynthesis of secondary metabolites (map01110)

Modules:
  Cephamycin C biosynthesis, aminoadipate + cycteine + valine => cephamycin C (M00673)

Name of this compound: Deacetoxycephalosporin C
KEGG compound C06565
Also called: DAOC

Cross-references:
  CAS: 26924-74-3
  PubChem: 8794
  ChEBI: 18229
  PDB-CCD: P1C[PDBj]
  NIKKAJI: J92.761I
